Transcriptomic and Hormone Analyses Provide Insight into the Regulation of Axillary Bud Outgrowth of Eucommia ulmoides Oliver
Transcriptomic and Hormone Analyses Provide Insight into the Regulation of Axillary Bud Outgrowth of Eucommia ulmoides Oliver. Ying Zhang, et al. Curr Issues Mol Biol. 2023 Sep;45(9):7304-7318. PMC10528246, F9

DEGs were involved in IAA biosynthesis pathway and signaling pathway in CK vs. T1 on day 4. (A) DEGs participated in IAA biosynthesis and metabolism pathway. (B) DEGs participated in IAA signaling pathway. The different font color represents the genes that are regulated in CK vs. T1 (red indicated upregulation; green indicated downregulation).
